iRhto1108C (BioModels MODEL2408140001): Reactions with no subsystem (part 4 of 4)
Organism: an unnamed organism
582 reactions and 267 genes.

- 3 S-adenosyl-L-methionine + L-lysine → 3 S-adenosyl-L-homocysteine + H+ + N6,N6,N6-Trimethyl-L-lysine in the mitochondrion. Histone-lysine N-methyltransferase (EC 2.1.1.43), encoded by GCD11 [rt1397] or SET1 [rt1965] or rt2181 or HRP1 [rt2220] or RKM3 [rt4178] or DOT1 [rt6162] or TEF1,TEF2 [rt6500].
- coenzyme A + butanoyl-L-carnitine → butanoyl-CoA + (R)-carnitine in the mitochondrion. carnitine acyltransferase (C4:0), encoded by rt7415.
- coenzyme A + hexanoyl-L-carnitine → (R)-carnitine + hexanoyl-CoA in the mitochondrion. carnitine acyltransferase (C6:0), encoded by rt7415.
- coenzyme A + octanoyl-L-carnitine → (R)-carnitine + octanoyl-CoA in the mitochondrion. carnitine acyltransferase (C8:0), encoded by rt7415.
- coenzyme A + decanoyl-L-carnitine → (R)-carnitine + decanoyl-CoA in the mitochondrion. carnitine acyltransferase (C10:0), encoded by rt7415.
- ATP + coenzyme A + octanoate → AMP + octanoyl-CoA + diphosphate in the cytoplasm. fatty-acid--CoA ligase (octanoate) (EC 6.2.1.3), encoded by MACS_rt [rt7532]. KEGG R00390.
- ATP + coenzyme A + decanoate → AMP + decanoyl-CoA + diphosphate in the cytoplasm. fatty-acid--CoA ligase (decanoate) (EC 6.2.1.3), encoded by MACS_rt [rt7532]. KEGG R00390.
- ATP + coenzyme A + hexanoate → AMP + hexanoyl-CoA + diphosphate in the cytoplasm. fatty-acid--CoA ligase (hexanoate) (EC 6.2.1.2), encoded by MACS_rt [rt7532].
- decanoyl-CoA + oxygen → trans-dec-2-enoyl-CoA + hydrogen peroxide in the peroxisome. acyl-CoA oxidase (decanoyl-CoA) (EC 1.3.3.6), encoded by POX1 [rt1332] or POX2_rt [rt4374] or POX3_rt [rt4384]. Closed in the default model.
- trans-dec-2-enoyl-CoA + H2O → (R)-3-hydroxydecanoyl-CoA in the peroxisome. 3-hydroxyacyl-CoA dehydratase (n-C10:0) (EC 4.2.1.119), encoded by FOX2 [rt2994] or ECHx_rt [rt8147]. KEGG R09698.
- (R)-3-hydroxydecanoyl-CoA + NAD → 3-oxodecanoyl-CoA + H+ + NADH in the peroxisome. 3-hydroxyacyl-CoA dehydrogenase (3-oxodecanoyl-CoA) (EC 1.1.1.n12), encoded by FOX2 [rt2994] or HACDx_rt [rt7916].
- lauroyl-CoA + oxygen → trans-dodec-2-enoyl-CoA + hydrogen peroxide in the peroxisome. acyl-CoA oxidase (dodecanoyl-CoA) (EC 1.3.3.6), encoded by POX1 [rt1332] or POX2_rt [rt4374] or POX3_rt [rt4384]. Closed in the default model.
- oxygen + myristoyl-CoA → hydrogen peroxide + trans-tetradec-2-enoyl-CoA in the peroxisome. acyl-CoA oxidase (tetradecanoyl-CoA) (EC 1.3.3.6), encoded by POX1 [rt1332] or POX2_rt [rt4374] or POX3_rt [rt4384].
- ATP + coenzyme A + decanoate → AMP + decanoyl-CoA + diphosphate in the peroxisome. fatty-acid--CoA ligase (decanoate) (EC 6.2.1.3), encoded by FAA2 [rt4187] or FAA5_rt [rt7761]. KEGG R00390.
- decanoyl-CoA + H2O → coenzyme A + decanoate + H+ in the peroxisome. acyl-CoA thioesterase (n-C10:0) (EC 3.1.2.2), encoded by TES1 [rt7680].
- decanoyl-CoA + FAD + H+ → trans-dec-2-enoyl-CoA + FADH2 in the peroxisome. acyl-CoA dehydrogenase (n-C10:0), encoded by LCAD_rt [rt0595] or ACAD11_rt [rt2040] or (ACAD11_rt [rt2040] and ACAD11_Nterm_rt [rt6199]).
- (R)-carnitine + decanoyl-CoA → coenzyme A + decanoyl-L-carnitine in the peroxisome. carnitine acyltransferase (C10:0), encoded by YAT1 [rt5212] or CAT2 [rt5877].
- ATP + coenzyme A + laurate → AMP + lauroyl-CoA + diphosphate in the peroxisome. fatty-acid--CoA ligase (dodecanoate), lipid particle (EC 6.2.1.3), encoded by FAA2 [rt4187] or FAA5_rt [rt7761]. KEGG R00390.
- lauroyl-CoA + H2O → coenzyme A + laurate + H+ in the peroxisome. acyl-CoA thioesterase (n-C12:0) (EC 3.1.2.2), encoded by TES1 [rt7680].
- (R)-carnitine + lauroyl-CoA → coenzyme A + dodecanoyl-carnitine in the peroxisome. carnitine acyltransferase (C12:0), encoded by YAT1 [rt5212] or CAT2 [rt5877].
- lauroyl-CoA + FAD + H+ → trans-dodec-2-enoyl-CoA + FADH2 in the peroxisome. acyl-CoA dehydrogenase (n-C12:0), encoded by LCAD_rt [rt0595] or ACAD11_rt [rt2040] or (ACAD11_rt [rt2040] and ACAD11_Nterm_rt [rt6199]).
- ATP + coenzyme A + octanoate → AMP + octanoyl-CoA + diphosphate in the peroxisome. fatty-acid--CoA ligase (octanoate) (EC 6.2.1.3), encoded by FAA2 [rt4187] or FAA5_rt [rt7761]. KEGG R00390.
- H2O + octanoyl-CoA → coenzyme A + H+ + octanoate in the peroxisome. acyl-CoA thioesterase (n-C8:0) (EC 3.1.2.2), encoded by TES1 [rt7680].
- oxygen + octanoyl-CoA → hydrogen peroxide + trans-oct-2-enoyl-CoA in the peroxisome. acyl-CoA oxidase (octanoyl-CoA) (EC 1.3.3.6), encoded by POX1 [rt1332] or POX2_rt [rt4374] or POX3_rt [rt4384]. Closed in the default model.
- H2O + trans-oct-2-enoyl-CoA → (R)-3-hydroxyoctanoyl-CoA in the peroxisome. 3-hydroxyacyl-CoA dehydratase (n-C8:0) (EC 4.2.1.119), encoded by FOX2 [rt2994] or ECHx_rt [rt8147]. KEGG R09698.
- (R)-3-hydroxyoctanoyl-CoA + NAD → 3-oxooctanoyl-CoA + H+ + NADH in the peroxisome. 3-hydroxyacyl-CoA dehydrogenase (3-oxooctanoyl-CoA) (EC 1.1.1.n12), encoded by FOX2 [rt2994] or HACDx_rt [rt7916].
- 3-oxooctanoyl-CoA + coenzyme A → acetyl-CoA + hexanoyl-CoA in the peroxisome. acetyl-CoA C-acyltransferase (hexanoyl-CoA) (EC 2.3.1.16), encoded by POT1 [rt5445] or POTx2_rt [rt6860] or POTx3_rt [rt0697].
- H2O + hexanoyl-CoA → coenzyme A + H+ + hexanoate in the peroxisome. acyl-CoA thioesterase (n-6:0) (EC 3.1.2.2), encoded by TES1 [rt7680].
- hexanoyl-CoA + oxygen → hydrogen peroxide + trans-hex-2-enoyl-CoA in the peroxisome. acyl-CoA oxidase (hexanoyl-CoA) (EC 1.3.3.6), encoded by POX1 [rt1332] or POX2_rt [rt4374] or POX3_rt [rt4384]. Closed in the default model.
- H2O + trans-hex-2-enoyl-CoA → (R)-3-hydroxyhexanoyl-CoA in the peroxisome. 3-hydroxyacyl-CoA dehydratase (n-C6:0) (EC 4.2.1.119), encoded by FOX2 [rt2994] or ECHx_rt [rt8147]. KEGG R09698.
- (R)-3-hydroxyhexanoyl-CoA + NAD → 3-oxohexanoyl-CoA + H+ + NADH in the peroxisome. 3-hydroxyacyl-CoA dehydrogenase (3-oxohexanoyl-CoA) (EC 1.1.1.n12), encoded by FOX2 [rt2994] or HACDx_rt [rt7916].
- 3-oxohexanoyl-CoA + coenzyme A → acetyl-CoA + butanoyl-CoA in the peroxisome. acetyl-CoA C-acyltransferase (butanoyl-CoA) (EC 2.3.1.16), encoded by POT1 [rt5445] or POTx2_rt [rt6860] or POTx3_rt [rt0697].
- butanoyl-CoA + H2O → butyrate + coenzyme A + H+ in the peroxisome. acyl-CoA thioesterase (n-4:0) (EC 3.1.2.2), encoded by TES1 [rt7680].
- butanoyl-CoA + oxygen → trans-but-2-enoyl-CoA + hydrogen peroxide in the peroxisome. acyl-CoA oxidase (butanoyl-CoA) (EC 1.3.3.6), encoded by POX1 [rt1332] or POX2_rt [rt4374] or POX3_rt [rt4384]. Closed in the default model.
- trans-but-2-enoyl-CoA + H2O → (R)-3-hydroxybutanoyl-CoA in the peroxisome. 3-hydroxyacyl-CoA dehydratase (n-C4:0) (EC 4.2.1.119), encoded by FOX2 [rt2994] or ECHx_rt [rt8147]. KEGG R09698.
- (R)-3-hydroxybutanoyl-CoA + NAD → acetoacetyl-CoA + H+ + NADH in the peroxisome. 3-hydroxyacyl-CoA dehydrogenase (3-oxobutanoyl-CoA) (EC 1.1.1.n12), encoded by FOX2 [rt2994] or HACDx_rt [rt7916].
- butanoyl-CoA + FAD + H+ → trans-but-2-enoyl-CoA + FADH2 in the peroxisome. acyl-CoA dehydrogenase (n-C4:0), encoded by LCAD_rt [rt0595] or ACAD11_rt [rt2040] or (ACAD11_rt [rt2040] and ACAD11_Nterm_rt [rt6199]).
- butanoyl-CoA + (R)-carnitine → coenzyme A + butanoyl-L-carnitine in the peroxisome. carnitine acyltransferase (C4:0), encoded by YAT1 [rt5212] or CAT2 [rt5877].
- FAD + H+ + hexanoyl-CoA → FADH2 + trans-hex-2-enoyl-CoA in the peroxisome. acyl-CoA dehydrogenase (n-C6:0), encoded by LCAD_rt [rt0595] or ACAD11_rt [rt2040] or (ACAD11_rt [rt2040] and ACAD11_Nterm_rt [rt6199]).
- (R)-carnitine + hexanoyl-CoA → coenzyme A + hexanoyl-L-carnitine in the peroxisome. carnitine acyltransferase (C6:0), encoded by YAT1 [rt5212] or CAT2 [rt5877].
- FAD + H+ + octanoyl-CoA → FADH2 + trans-oct-2-enoyl-CoA in the peroxisome. acyl-CoA dehydrogenase (n-C8:0), encoded by LCAD_rt [rt0595] or ACAD11_rt [rt2040] or (ACAD11_rt [rt2040] and ACAD11_Nterm_rt [rt6199]).
- (R)-carnitine + octanoyl-CoA → coenzyme A + octanoyl-L-carnitine in the peroxisome. carnitine acyltransferase (C8:0), encoded by YAT1 [rt5212] or CAT2 [rt5877].
- ATP + coenzyme A + myristate → AMP + diphosphate + myristoyl-CoA in the peroxisome. fatty-acid--CoA ligase (tetradecanoate), lipid particle (EC 6.2.1.3), encoded by FAA2 [rt4187] or FAA5_rt [rt7761]. KEGG R00390.
- H2O + myristoyl-CoA → coenzyme A + H+ + myristate in the peroxisome. acyl-CoA thioesterase (n-C14:0) (EC 3.1.2.2), encoded by TES1 [rt7680].
- FAD + H+ + myristoyl-CoA → FADH2 + trans-tetradec-2-enoyl-CoA in the peroxisome. acyl-CoA dehydrogenase (n-C14:0), encoded by LCAD_rt [rt0595] or ACAD11_rt [rt2040] or (ACAD11_rt [rt2040] and ACAD11_Nterm_rt [rt6199]).
- phytosphingosine 1-phosphate → O-phosphoethanolamine + 2-hydroxyhexadecanal in the endoplasmic reticulum. Phytosphingosine phosphate lyase (EC 4.1.2.27), encoded by DPL1 [rt3557].
- H2O + phytosphingosine 1-phosphate → phosphate + phytosphingosine in the endoplasmic reticulum. sphingoid base-phosphate phosphatase (phytosphingosine 1-phosphate) (EC 3.1.3.-), encoded by YSR3 [rt5044].
- ATP + phytosphingosine → ADP + H+ + phytosphingosine 1-phosphate in the endoplasmic reticulum. sphingolipid long chain base kinase (phytosphingosine) (EC 2.7.1.91), encoded by LCB5 [rt2023].
- phytosphingosine + tetracosanoyl-CoA → ceramide-2 (C24) + coenzyme A + H+ in the endoplasmic reticulum. ceramide-2 synthase (24C) (EC 2.3.1.24), encoded by CERS1_rt [rt3023] or CERS2_rt [rt6800].
- ATP + coenzyme A + palmitoleate → AMP + palmitoleoyl-CoA + diphosphate in the peroxisome. fatty-acid--CoA ligase (n-C16:1) (EC 6.2.1.3), encoded by FAA2 [rt4187] or FAA5_rt [rt7761]. KEGG R00390.
- H2O + palmitoleoyl-CoA → coenzyme A + H+ + palmitoleate in the peroxisome. acyl-CoA thioesterase (n-16:1) (EC 3.1.2.2), encoded by TES1 [rt7680].
- palmitoleoyl-CoA + oxygen → hydrogen peroxide + 2 H+ + trans-2,cis-9-hexadecadienoyl-CoA in the peroxisome. acyl-CoA oxidase (palmitoleoyl-CoA) (EC 1.3.3.6), encoded by POX1 [rt1332] or POX2_rt [rt4374] or POX3_rt [rt4384].
- H2O + trans-2,cis-9-hexadecadienoyl-CoA → (R)-3-hydroxy-cis-hexadec-9-enoyl-CoA in the peroxisome. 2-enoyl-CoA hydratase (3-hydroxy-cis-hexadec-9-enoyl-CoA) (EC 4.2.1.119), encoded by FOX2 [rt2994] or ECHx_rt [rt8147]. KEGG R09698.
- (R)-3-hydroxy-cis-hexadec-9-enoyl-CoA + NAD → 3-oxo-cis-hexadec-9-enoyl-CoA + H+ + NADH in the peroxisome. 3-hydroxyacyl-CoA dehydrogenase (3-oxo-cis-hexadec-9-enoyl-CoA) (EC 1.1.1.n12), encoded by FOX2 [rt2994] or HACDx_rt [rt7916].
- 3-oxo-cis-hexadec-9-enoyl-CoA + coenzyme A → acetyl-CoA + cis-tetradec-7-enoyl-CoA in the peroxisome. acetyl-CoA C-acyltransferase (cis-tetradec-7-enoyl-CoA) (EC 2.3.1.16), encoded by POT1 [rt5445] or POTx2_rt [rt6860] or POTx3_rt [rt0697].
- oxygen + cis-tetradec-7-enoyl-CoA → hydrogen peroxide + trans-2,cis-7-tetradecadienoyl-CoA in the peroxisome. acyl-CoA oxidase (cis-tetradec-7-enoyl-CoA) (EC 1.3.3.6), encoded by POX1 [rt1332] or POX2_rt [rt4374] or POX3_rt [rt4384].
- H2O + trans-2,cis-7-tetradecadienoyl-CoA → (R)-3-hydroxy-cis-tetradec-7-enoyl-CoA in the peroxisome. 2-enoyl-CoA hydratase (3-hydroxy-cis-tetradec-7-enoyl-CoA) (EC 4.2.1.119), encoded by FOX2 [rt2994] or ECHx_rt [rt8147]. KEGG R09698.
- (R)-3-hydroxy-cis-tetradec-7-enoyl-CoA + H+ + NAD → 3-oxo-cis-tetradec-7-enoyl-CoA + NADH in the peroxisome. 3-hydroxyacyl-CoA dehydrogenase (3-oxo-cis-tetradec-7-enoyl-CoA) (EC 1.1.1.n12), encoded by FOX2 [rt2994] or HACDx_rt [rt7916].
- 3-oxo-cis-tetradec-7-enoyl-CoA + coenzyme A → acetyl-CoA + cis-dodec-5-enoyl-CoA in the peroxisome. acetyl-CoA C-acyltransferase (cis-dodec-5-enoyl-CoA) (EC 2.3.1.16), encoded by POT1 [rt5445] or POTx2_rt [rt6860] or POTx3_rt [rt0697].
- cis-dodec-5-enoyl-CoA + oxygen → trans-2,cis-5-dodecadienoyl-CoA + hydrogen peroxide in the peroxisome. acyl-CoA oxidase (cis-dodec-5-enoyl-CoA) (EC 1.3.3.6), encoded by POX1 [rt1332] or POX2_rt [rt4374] or POX3_rt [rt4384].
- trans-2,cis-5-dodecadienoyl-CoA + H2O → (R)-3-hydroxy-cis-dodec-5-enoyl-CoA in the peroxisome. 2-enoyl-CoA hydratase (3-hydroxy-cis-dodec-5-enoyl-CoA) (EC 4.2.1.119), encoded by FOX2 [rt2994] or ECHx_rt [rt8147]. KEGG R09698.
- (R)-3-hydroxy-cis-dodec-5-enoyl-CoA + NAD → 3-oxo-cis-dodec-5-enoyl-CoA + NADH in the peroxisome. 3-hydroxyacyl-CoA dehydrogenase (3-oxo-cis-dodec-5-enoyl-CoA) (EC 1.1.1.n12), encoded by FOX2 [rt2994] or HACDx_rt [rt7916].
- 3-oxo-cis-dodec-5-enoyl-CoA + coenzyme A → acetyl-CoA + cis-dec-3-enoyl-CoA in the peroxisome. acetyl-CoA C-acyltransferase (cis-dec-3-enoyl-CoA) (EC 2.3.1.16), encoded by POT1 [rt5445] or POTx2_rt [rt6860] or POTx3_rt [rt0697].
- cis-dec-3-enoyl-CoA → trans-dec-2-enoyl-CoA + H+ in the peroxisome. delta3,delta2-enoyl-CoA isomerase (cis-dec-3-enoyl-CoA) (EC 5.3.3.8), encoded by ECI1 [rt1925].
- trans-2,cis-5-dodecadienoyl-CoA → trans-3,cis-5-dodecadienoyl-CoA in the peroxisome. delta3,delta2-enoyl-CoA isomerase (trans-2,cis-5-dodecadienoyl-CoA) (EC 5.3.3.8), encoded by ECI1 [rt1925].
- cis-dodec-5-enoyl-CoA + FAD + H+ → trans-2,cis-5-dodecadienoyl-CoA + FADH2 in the peroxisome. acyl-CoA dehydrogenase (n-C12:1, e5), encoded by LCAD_rt [rt0595] or ACAD11_rt [rt2040] or (ACAD11_rt [rt2040] and ACAD11_Nterm_rt [rt6199]).
- FAD + H+ + cis-tetradec-7-enoyl-CoA → FADH2 + trans-2,cis-7-tetradecadienoyl-CoA in the peroxisome. acyl-CoA dehydrogenase (n-C14:1, e7), encoded by LCAD_rt [rt0595] or ACAD11_rt [rt2040] or (ACAD11_rt [rt2040] and ACAD11_Nterm_rt [rt6199]).
- FAD + palmitoleoyl-CoA → FADH2 + H+ + trans-2,cis-9-hexadecadienoyl-CoA in the peroxisome. acyl-CoA dehydrogenase (n-C16:1), encoded by LCAD_rt [rt0595] or ACAD11_rt [rt2040] or (ACAD11_rt [rt2040] and ACAD11_Nterm_rt [rt6199]).
- lauroyl-CoA + H2O → coenzyme A + laurate + H+ in the cytoplasm. acyl-CoA thioesterase (n-C12:0) (EC 3.1.2.2), encoded by rt4680.
- ATP + coenzyme A + laurate → AMP + lauroyl-CoA + diphosphate in the cytoplasm. fatty-acid--CoA ligase (dodecanoate), lipid particle (EC 6.2.1.3), encoded by MACS_rt [rt7532]. KEGG R00390.
- 3-(4-hydroxyphenyl)pyruvate + L-glutamate → 2-oxoglutarate + L-tyrosine in the mitochondrion. tyrosine transaminase (EC 2.6.1.1, 2.6.1.5, 2.6.1.57), encoded by rt5562.
- 2-oxoglutarate + L-phenylalanine → L-glutamate + keto-phenylpyruvate in the mitochondrion. phenylalanine transaminase (EC 2.6.1.1, 2.6.1.5, 2.6.1.57), encoded by rt5562.
- 2-oxoglutarate + erythro-4-hydroxy-L-glutamic acid → 4-hydroxy-2-oxoglutarate + L-glutamate in the mitochondrion. L-erythro-4-hydroxyglutamate:2-oxoglutarate aminotransferase, encoded by rt5562.
- 2-oxoglutarate + coenzyme A + NAD → carbon dioxide + NADH + succinyl-CoA in the mitochondrion. 2-oxoglutarate dehydrogenase (EC 1.2.4.2), encoded by KGD2 [rt3748] and LPD1 [rt1672] and (KGD1 [rt1639] or (KGD1 [rt1639] and rt0906)). KEGG R08549.
- ATP + coenzyme A + linoleate → AMP + linoleoyl-CoA + diphosphate in the peroxisome. fatty-acid--CoA ligase (n-C18:2), encoded by FAA2 [rt4187] or FAA5_rt [rt7761].
- H2O + linoleoyl-CoA → coenzyme A + H+ + linoleate in the peroxisome. acyl-CoA thioesterase (n-18:2) (EC 3.1.2.2), encoded by TES1 [rt7680].
- FAD + H+ + linoleoyl-CoA → FADH2 + trans-2,cis-9,cis-12-octadecatrienoyl-CoA in the peroxisome. acyl-CoA dehydrogenase (n-C18:2) (EC 1.3.8.8), encoded by LCAD_rt [rt0595] or ACAD11_rt [rt2040] or (ACAD11_rt [rt2040] and ACAD11_Nterm_rt [rt6199]).
- H2O + trans-2,cis-9,cis-12-octadecatrienoyl-CoA → (R)-3-hydroxy-cis-9,cis-12-octadecadienoyl-CoA in the peroxisome. 2-enoyl-CoA hydratase (n-C18:2) (EC 4.2.1.119), encoded by FOX2 [rt2994] or ECHx_rt [rt8147].
- (R)-3-hydroxy-cis-9,cis-12-octadecadienoyl-CoA + NAD → 3-oxo-cis-9,cis-12-octadecadienoyl-CoA + H+ + NADH in the peroxisome. 3-hydroxyacyl-CoA dehydrogenase (n-C18:2) (EC 1.1.1.n12), encoded by FOX2 [rt2994] or HACDx_rt [rt7916].
- 3-oxo-cis-9,cis-12-octadecadienoyl-CoA + coenzyme A → acetyl-CoA + cis-7,cis-10-hexadecadienoyl-CoA in the peroxisome. acetyl-CoA C-acyltransferase (n-C18:2) (EC 2.3.1.16), encoded by POT1 [rt5445] or POTx2_rt [rt6860] or POTx3_rt [rt0697].
- FAD + H+ + cis-7,cis-10-hexadecadienoyl-CoA → FADH2 + trans-2,cis-7,cis-10-hexadecatrienoyl-CoA in the peroxisome. acyl-CoA dehydrogenase (n-C16:2) (EC 1.3.8.8), encoded by LCAD_rt [rt0595] or ACAD11_rt [rt2040] or (ACAD11_rt [rt2040] and ACAD11_Nterm_rt [rt6199]).
- H2O + trans-2,cis-7,cis-10-hexadecatrienoyl-CoA → (R)-3-hydroxy-cis-7,cis-10-hexadecadienoyl-CoA in the peroxisome. 2-enoyl-CoA hydratase (n-C16:2) (EC 4.2.1.119), encoded by FOX2 [rt2994] or ECHx_rt [rt8147].
- (R)-3-hydroxy-cis-7,cis-10-hexadecadienoyl-CoA + NAD → 3-oxo-cis-7,cis-10-hexadecadienoyl-CoA + H+ + NADH in the peroxisome. 3-hydroxyacyl-CoA dehydrogenase (n-C16:2) (EC 1.1.1.n12), encoded by FOX2 [rt2994] or HACDx_rt [rt7916].
- 3-oxo-cis-7,cis-10-hexadecadienoyl-CoA + coenzyme A → acetyl-CoA + cis-5,cis-8-tetradecadienoyl-CoA in the peroxisome. acetyl-CoA C-acyltransferase (n-C16:2) (EC 2.3.1.16), encoded by POT1 [rt5445] or POTx2_rt [rt6860] or POTx3_rt [rt0697].
- FAD + H+ + cis-5,cis-8-tetradecadienoyl-CoA → FADH2 + trans-2,cis-5,cis-8-tetradecatrienoyl-CoA in the peroxisome. acyl-CoA dehydrogenase (n-C14:2) (EC 1.3.8.8), encoded by LCAD_rt [rt0595] or ACAD11_rt [rt2040] or (ACAD11_rt [rt2040] and ACAD11_Nterm_rt [rt6199]).
- H2O + trans-2,cis-5,cis-8-tetradecatrienoyl-CoA → (R)-3-hydroxy-cis-5,cis-8-tetradecadienoyl-CoA in the peroxisome. 2-enoyl-CoA hydratase (n-C14:2) (EC 4.2.1.119), encoded by FOX2 [rt2994] or ECHx_rt [rt8147].
- (R)-3-hydroxy-cis-5,cis-8-tetradecadienoyl-CoA + NAD → 3-oxo-cis-5,cis-8-tetradecadienoyl-CoA + H+ + NADH in the peroxisome. 3-hydroxyacyl-CoA dehydrogenase (n-C14:2) (EC 1.1.1.n12), encoded by FOX2 [rt2994] or HACDx_rt [rt7916].
- 3-oxo-cis-5,cis-8-tetradecadienoyl-CoA + coenzyme A → acetyl-CoA + cis-3,cis-6-dodecadienoyl-CoA in the peroxisome. acetyl-CoA C-acyltransferase (n-C14:2) (EC 2.3.1.16), encoded by POT1 [rt5445] or POTx2_rt [rt6860] or POTx3_rt [rt0697].
- cis-3,cis-6-dodecadienoyl-CoA → trans-2,cis-6-dodecadienoyl-CoA in the peroxisome. delta3,delta2-enoyl-CoA isomerase (n-C12:2, cis-6) (EC 5.3.3.8), encoded by ECI1 [rt1925].
- trans-2,cis-6-dodecadienoyl-CoA + H2O → (R)-3-hydroxy-cis-6-tetradecenoyl-CoA in the peroxisome. 2-enoyl-CoA hydratase (n-C12:1) (EC 4.2.1.119), encoded by FOX2 [rt2994] or ECHx_rt [rt8147].
- (R)-3-hydroxy-cis-6-tetradecenoyl-CoA + NAD → 3-oxo-cis-6-tetradecenoyl-CoA + H+ + NADH in the peroxisome. 3-hydroxyacyl-CoA dehydrogenase (n-C12:1) (EC 1.1.1.n12), encoded by FOX2 [rt2994] or HACDx_rt [rt7916].
- 3-oxo-cis-6-tetradecenoyl-CoA + coenzyme A → acetyl-CoA + cis-4-decenoyl-CoA in the peroxisome. acetyl-CoA C-acyltransferase (n-C12:1) (EC 2.3.1.16), encoded by POT1 [rt5445] or POTx2_rt [rt6860] or POTx3_rt [rt0697].
- cis-4-decenoyl-CoA + FAD + H+ → trans-2,cis-4-decadienoyl-CoA + FADH2 in the peroxisome. acyl-CoA dehydrogenase (n-C10:1) (EC 1.3.8.8), encoded by LCAD_rt [rt0595] or ACAD11_rt [rt2040] or (ACAD11_rt [rt2040] and ACAD11_Nterm_rt [rt6199]).
- trans-2,cis-4-decadienoyl-CoA + H+ + NADPH → trans-3-decenoyl-CoA + NADP(+) in the peroxisome. 2,4-dienoyl-CoA reductase (n-C10:2) (EC 1.3.1.34), encoded by SPS19 [rt4860].
- trans-3-decenoyl-CoA → trans-dec-2-enoyl-CoA in the peroxisome. delta3,delta2-enoyl-CoA isomerase (n-C10:1) (EC 5.3.3.8), encoded by ECI1 [rt1925].
- cis-4-decenoyl-CoA + oxygen → trans-2,cis-4-decadienoyl-CoA + hydrogen peroxide in the peroxisome. acyl-CoA oxidase (n-C10:1) (EC 1.3.3.6), encoded by POX1 [rt1332] or POX2_rt [rt4374] or POX3_rt [rt4384].
- oxygen + cis-5,cis-8-tetradecadienoyl-CoA → hydrogen peroxide + trans-2,cis-5,cis-8-tetradecatrienoyl-CoA in the peroxisome. acyl-CoA oxidase (n-C14:2) (EC 1.3.3.6), encoded by POX1 [rt1332] or POX2_rt [rt4374] or POX3_rt [rt4384].
- cis-7,cis-10-hexadecadienoyl-CoA + oxygen → hydrogen peroxide + trans-2,cis-7,cis-10-hexadecatrienoyl-CoA in the peroxisome. acyl-CoA oxidase (n-C16:2) (EC 1.3.3.6), encoded by POX1 [rt1332] or POX2_rt [rt4374] or POX3_rt [rt4384].
- linoleoyl-CoA + oxygen → hydrogen peroxide + trans-2,cis-9,cis-12-octadecatrienoyl-CoA in the peroxisome. acyl-CoA oxidase (n-C18:2) (EC 1.3.3.6), encoded by POX1 [rt1332] or POX2_rt [rt4374] or POX3_rt [rt4384].
- ATP + coenzyme A + alpha-linolenate → AMP + alpha-linolenoyl-CoA + diphosphate in the peroxisome. fatty-acid--CoA ligase (n-C18:3), encoded by FAA2 [rt4187] or FAA5_rt [rt7761].
- H2O + alpha-linolenoyl-CoA → coenzyme A + H+ + alpha-linolenate in the peroxisome. acyl-CoA thioesterase (n-18:3) (EC 3.1.2.2), encoded by TES1 [rt7680].
- FAD + H+ + alpha-linolenoyl-CoA → FADH2 + trans-2,cis-9,cis-12,cis-15-octadecatetraenoyl-CoA in the peroxisome. acyl-CoA dehydrogenase (n-C18:3) (EC 1.3.8.8), encoded by LCAD_rt [rt0595] or ACAD11_rt [rt2040] or (ACAD11_rt [rt2040] and ACAD11_Nterm_rt [rt6199]).
- H2O + trans-2,cis-9,cis-12,cis-15-octadecatetraenoyl-CoA → (R)-3-hydroxy-cis-9,cis-12,cis-15-octadecatrienoyl-CoA in the peroxisome. 2-enoyl-CoA hydratase (n-C18:3) (EC 4.2.1.119), encoded by FOX2 [rt2994] or ECHx_rt [rt8147].
- (R)-3-hydroxy-cis-9,cis-12,cis-15-octadecatrienoyl-CoA + NAD → 3-oxo-cis-9,cis-12,cis-15-octadecatrienoyl-CoA + H+ + NADH in the peroxisome. 3-hydroxyacyl-CoA dehydrogenase (n-C18:3) (EC 1.1.1.n12), encoded by FOX2 [rt2994] or HACDx_rt [rt7916].
- 3-oxo-cis-9,cis-12,cis-15-octadecatrienoyl-CoA + coenzyme A → acetyl-CoA + cis-7,cis-10,cis-13-hexadecatrienoyl-CoA in the peroxisome. acetyl-CoA C-acyltransferase (n-C18:3) (EC 2.3.1.16), encoded by POT1 [rt5445] or POTx2_rt [rt6860] or POTx3_rt [rt0697].
- FAD + H+ + cis-7,cis-10,cis-13-hexadecatrienoyl-CoA → FADH2 + trans-2,cis-7,cis-10,cis-13-hexadecatetraenoyl-CoA in the peroxisome. acyl-CoA dehydrogenase (n-C16:3) (EC 1.3.8.8), encoded by LCAD_rt [rt0595] or ACAD11_rt [rt2040] or (ACAD11_rt [rt2040] and ACAD11_Nterm_rt [rt6199]).
- H2O + trans-2,cis-7,cis-10,cis-13-hexadecatetraenoyl-CoA → 3-hydroxy-cis-7,cis-10,cis-13-hexadecatrienoyl-CoA in the peroxisome. 2-enoyl-CoA hydratase (n-C16:3) (EC 4.2.1.119), encoded by FOX2 [rt2994] or ECHx_rt [rt8147].
- 3-hydroxy-cis-7,cis-10,cis-13-hexadecatrienoyl-CoA + NAD → 3-oxo-cis-7,cis-10,cis-13-hexadecatrienoyl-CoA + H+ + NADH in the peroxisome. 3-hydroxyacyl-CoA dehydrogenase (n-C16:3) (EC 1.1.1.n12), encoded by FOX2 [rt2994] or HACDx_rt [rt7916].
- 3-oxo-cis-7,cis-10,cis-13-hexadecatrienoyl-CoA + coenzyme A → acetyl-CoA + cis-5,cis-8,cis-11-tetradecatrienoyl-CoA in the peroxisome. acetyl-CoA C-acyltransferase (n-C16:3) (EC 2.3.1.16), encoded by POT1 [rt5445] or POTx2_rt [rt6860] or POTx3_rt [rt0697].
- FAD + H+ + cis-5,cis-8,cis-11-tetradecatrienoyl-CoA → FADH2 + trans-2,cis-5,cis-8,cis-11-tetradecatetraenoyl-CoA in the peroxisome. acyl-CoA dehydrogenase (n-C14:3) (EC 1.3.8.8), encoded by LCAD_rt [rt0595] or ACAD11_rt [rt2040] or (ACAD11_rt [rt2040] and ACAD11_Nterm_rt [rt6199]).
- H2O + trans-2,cis-5,cis-8,cis-11-tetradecatetraenoyl-CoA → 3-hydroxy-cis-5,cis-8,cis-11-hexadecatrienoyl-CoA in the peroxisome. 2-enoyl-CoA hydratase (n-C14:3) (EC 4.2.1.119), encoded by FOX2 [rt2994] or ECHx_rt [rt8147].
- 3-hydroxy-cis-5,cis-8,cis-11-hexadecatrienoyl-CoA + NAD → 3-oxo-cis-5,cis-8,cis-11-hexadecatrienoyl-CoA + H+ + NADH in the peroxisome. 3-hydroxyacyl-CoA dehydrogenase (n-C14:3) (EC 1.1.1.n12), encoded by FOX2 [rt2994] or HACDx_rt [rt7916].
- 3-oxo-cis-5,cis-8,cis-11-hexadecatrienoyl-CoA + coenzyme A → acetyl-CoA + cis-3,cis-6,cis-9-dodecatrienoyl-CoA in the peroxisome. acetyl-CoA C-acyltransferase (n-C14:3) (EC 2.3.1.16), encoded by POT1 [rt5445] or POTx2_rt [rt6860] or POTx3_rt [rt0697].
- cis-3,cis-6,cis-9-dodecatrienoyl-CoA → trans-2,cis-6,cis-9-dodecatrienoyl-CoA in the peroxisome. delta3,delta2-enoyl-CoA isomerase (n-C12:3, cis-6, cis-9) (EC 5.3.3.8), encoded by ECI1 [rt1925].
- trans-2,cis-6,cis-9-dodecatrienoyl-CoA + H2O → 3-hydroxy-cis-6,cis-9-dodecadienoyl-CoA in the peroxisome. 2-enoyl-CoA hydratase (n-C12:2) (EC 4.2.1.119), encoded by FOX2 [rt2994] or ECHx_rt [rt8147].
- 3-hydroxy-cis-6,cis-9-dodecadienoyl-CoA + NAD → 3-oxo-cis-6,cis-9-dodecadienoyl-CoA + H+ + NADH in the peroxisome. 3-hydroxyacyl-CoA dehydrogenase (n-C12:2) (EC 1.1.1.n12), encoded by FOX2 [rt2994] or HACDx_rt [rt7916].
- 3-oxo-cis-6,cis-9-dodecadienoyl-CoA + coenzyme A → acetyl-CoA + cis-4,cis-7-decadienoyl-CoA in the peroxisome. acetyl-CoA C-acyltransferase (n-C12:2) (EC 2.3.1.16), encoded by POT1 [rt5445] or POTx2_rt [rt6860] or POTx3_rt [rt0697].
- cis-4,cis-7-decadienoyl-CoA + FAD + H+ → trans-2,cis-4,cis-7-decatrienoyl-CoA + FADH2 in the peroxisome. acyl-CoA dehydrogenase (n-C10:2) (EC 1.3.8.8), encoded by LCAD_rt [rt0595] or ACAD11_rt [rt2040] or (ACAD11_rt [rt2040] and ACAD11_Nterm_rt [rt6199]).
- trans-2,cis-4,cis-7-decatrienoyl-CoA + H+ + NADPH → trans-3,cis-7-decadienoyl-CoA + NADP(+) in the peroxisome. 2,4-dienoyl-CoA reductase (n-C10:3, cis-7) (EC 1.3.1.34), encoded by SPS19 [rt4860].
- trans-3,cis-7-decadienoyl-CoA → trans-2,cis-7-decadienoyl-CoA in the peroxisome. delta3,delta2-enoyl-CoA isomerase (n-C10:2, cis-7) (EC 5.3.3.8), encoded by ECI1 [rt1925].
- trans-2,cis-7-decadienoyl-CoA + H2O → 3-hydroxy-cis-7-decenoyl-CoA in the peroxisome. 2-enoyl-CoA hydratase (n-C10:2) (EC 4.2.1.119), encoded by FOX2 [rt2994] or ECHx_rt [rt8147].
- 3-hydroxy-cis-7-decenoyl-CoA + NAD → 3-oxo-cis-7-decenoyl-CoA + H+ + NADH in the peroxisome. 3-hydroxyacyl-CoA dehydrogenase (n-C10:2) (EC 1.1.1.n12), encoded by FOX2 [rt2994] or HACDx_rt [rt7916].
- 3-oxo-cis-7-decenoyl-CoA + coenzyme A → acetyl-CoA + cis-oct-5-enoyl-CoA in the peroxisome. acetyl-CoA C-acyltransferase (n-C10:2) (EC 2.3.1.16), encoded by POT1 [rt5445] or POTx2_rt [rt6860] or POTx3_rt [rt0697].
- FAD + H+ + cis-oct-5-enoyl-CoA → FADH2 + trans-2,cis-5-octadienoyl-CoA in the peroxisome. acyl-CoA dehydrogenase (n-C8:2) (EC 1.3.8.8), encoded by LCAD_rt [rt0595] or ACAD11_rt [rt2040] or (ACAD11_rt [rt2040] and ACAD11_Nterm_rt [rt6199]).
- trans-2,cis-5-octadienoyl-CoA → trans-3,cis-5-octadienoyl-CoA in the peroxisome. delta3,delta2-enoyl-CoA isomerase (n-C8:2, cis-5) (EC 5.3.3.8), encoded by ECI1 [rt1925].
- trans-3,cis-5-octadienoyl-CoA → trans-2,trans-4-octadienoyl-CoA in the peroxisome. delta(3,5)-delta(2,4)-dienoyl-CoA isomerase (n-C8:2) (EC 5.3.3.21), encoded by rt3539.
- H+ + NADPH + trans-2,trans-4-octadienoyl-CoA → NADP(+) + trans-oct-3-enoyl-CoA in the peroxisome. 2,4-dienoyl-CoA reductase (n-C8:2) (EC 1.3.1.34), encoded by SPS19 [rt4860].
- trans-oct-3-enoyl-CoA → trans-oct-2-enoyl-CoA in the peroxisome. delta3,delta2-enoyl-CoA isomerase (n-C8:1) (EC 5.3.3.8), encoded by ECI1 [rt1925].
- oxygen + cis-oct-5-enoyl-CoA → hydrogen peroxide + trans-2,cis-5-octadienoyl-CoA in the peroxisome. acyl-CoA oxidase (n-C8:2) (EC 1.3.3.6), encoded by POX1 [rt1332] or POX2_rt [rt4374] or POX3_rt [rt4384].
- cis-4,cis-7-decadienoyl-CoA + oxygen → trans-2,cis-4,cis-7-decatrienoyl-CoA + hydrogen peroxide in the peroxisome. acyl-CoA oxidase (n-C10:2) (EC 1.3.3.6), encoded by POX1 [rt1332] or POX2_rt [rt4374] or POX3_rt [rt4384].
- oxygen + cis-5,cis-8,cis-11-tetradecatrienoyl-CoA → hydrogen peroxide + trans-2,cis-5,cis-8,cis-11-tetradecatetraenoyl-CoA in the peroxisome. acyl-CoA oxidase (n-C14:3) (EC 1.3.3.6), encoded by POX1 [rt1332] or POX2_rt [rt4374] or POX3_rt [rt4384].
- cis-7,cis-10,cis-13-hexadecatrienoyl-CoA + oxygen → hydrogen peroxide + trans-2,cis-7,cis-10,cis-13-hexadecatetraenoyl-CoA in the peroxisome. acyl-CoA oxidase (n-C16:3) (EC 1.3.3.6), encoded by POX1 [rt1332] or POX2_rt [rt4374] or POX3_rt [rt4384].
- alpha-linolenoyl-CoA + oxygen → hydrogen peroxide + trans-2,cis-9,cis-12,cis-15-octadecatetraenoyl-CoA in the peroxisome. acyl-CoA oxidase (n-C18:3) (EC 1.3.3.6), encoded by POX1 [rt1332] or POX2_rt [rt4374] or POX3_rt [rt4384].